Organism: Homo sapiens
Source: HumanCellMap, localization

Members (143):
ABCB1, AFTPH, AGFG2, AHNAK2, AKAP10, ANKFY1, AP1AR, AP4E1, APBB1, APBB2, APPL1, ARFGEF1, ARFGEF2, ATG2A, ATP9A, BLTP3B, BNIP2, CHML, CLEC16A, COLEC12, CRACR2A, DAPK1, DCTN6, DENND4A, DENND4C, DENND5A, DENND5B, DIAPH2, DMXL1, DMXL2, DNAJC13, ECE1, EVI5, EVI5L, EXOC1, EXOC2, EXOC3, EXOC4, EXOC5, EXOC6, EXOC6B, EXOC7, FAM91A1, FCGRT, FHIP1A, FHIP1B, GDI2, GPRC5A, GPRC5C, GRIPAP1
HACE1, HEATR5A, HEATR5B, HEG1, HTT, INPP5B, INPP5F, KALRN, KIAA1549, KIF13A, KIF13B, KIF5A, LMTK2, LRP1, LRP2, LRP4, LRP8, MADD, MICALL1, MRC2, MTMR6, MYO5A, MYO5B, NBEA, NBEAL2, NIPAL3, OSBPL10, OSBPL11, OSBPL9, OXR1, PI4KB, PODXL2, PPP1R21, PPP1R37, PTCH1, PTPRJ, RAB11FIP1, RAB11FIP2, RAB11FIP3, RAB11FIP5, RAB19, RAB3IL1, RAB3IP, RAB4B, RAB5C, RABEP1, RABGAP1, RABGAP1L, RABGEF1, RABL6
RALGAPA1, RALGAPA2, RALGAPB, RASEF, RBSN, RILPL1, SCARA3, SCHIP1, SCYL2, SEMA4C, SH3BP5, SLC12A6, SLC1A1, SLC9A7, SLCO4C1, SMO, SNX30, SPIRE2, SV2A, SYNRG, SYTL4, SYTL5, TBC1D1, TBC1D12, TBC1D2B, TECPR2, THSD1, THUMPD3, TMEM102, TPRA1, TRAPPC10, TRAPPC9, USP32, VIPAS39, VPS33B, VPS50, VPS51, VPS52, VPS53, VPS8, WDFY3, WDR44, WDR7

Category: recycling endosome